Organism: Oenococcus oeni PSU-1
Source: RegPrecise 3
Regulator type: RNA regulatory element
Size: 1 genes in 1 operons
Method: comparative genomics reconstruction; positions are relative to the first gene's start codon

Regulated operons:
Operon tyrS
  Element: TCTCGGCTGATAGTA... at -209 (score 72)
  tyrS (OEOE_1815): Tyrosyl-tRNA synthetase (EC 6.1.1.1) ## cluster 1

Regulon: T-box(Tyr) regulon
Biological process: Amino acid metabolism
Effector: Tyr-tRNA
Regulator family: RF00230
Regulog: T-box(Tyr) - Lactobacillaceae
